Receptor-mediated and ubiquitin-dependent mitophagy
Regulation of mitochondrial biogenesis and energy metabolism in the heart. Peilu She, et al. Chin Med J (Engl). 2026 Feb 13;139(7). PMC13043257, F3

Receptor-mediated and ubiquitin-dependent mitophagy. Mitophagy is mediated through two principal mechanisms: The ubiquitin-dependent pathway and the receptor-mediated pathway. The ubiquitin-dependent pathway (e.g., PINK1/Parkin) is typically activated by severe global mitochondrial damage, often marked by a loss of membrane potential. It involves the stabilization of PINK1 on the OMM, which phosphorylates ubiquitin to recruit and activate the E3 ubiquitin ligase Parkin. Parkin then catalyzes the extensive ubiquitination of numerous OMM proteins. These ubiquitinated substrates recruit adaptor proteins such as OPTN and NDP52, which bind LC3 on autophagosomes to direct mitochondrial engulfment and degradation. The receptor-mediated pathway is often induced by specific stressors such as hypoxia or during development. It utilizes OMM proteins, such as BNIP3, NIX, and FUNDC1, which function as mitophagy receptors. These receptors contain an LIR motif, enabling them to directly bind LC3 on autophagosomal membranes. Together, these pathways constitute a multilayered and complementary quality control system. BNIP3: BCL2 interacting protein 3; FUNDC1: FUN14 domain-containing protein 1; LC3: Microtubule-associated protein 1 light chain 3; LIR: LC3-interacting region; MMP: Mitochondrial membrane potential; NDP52: Calcium binding and coiled-coil domain 2; NIX: Nip3-like protein X; OMM: Outer mitochondrial membrane; OPTN: Optineurin; P: Phosphorylation; PINK1: PTEN induced kinase 1; Ub: Ubiquitination

Automatic matches of the figure's words to Homo sapiens gene names (unchecked): BNIP3
